A lipid-related gene of Danio rerio (LIPID MAPS Proteome Database).

Function: Binds and transports cholesterol. Promotes steroidogenesis (By similarity). {ECO:0000250}.
Similarity: Contains 1 MENTAL domain. {ECO:0000255 PROSITE- ProRule:PRU00770}.
Similarity: Contains 1 START domain. {ECO:0000255 PROSITE- ProRule:PRU00197}.
GO function: lipid binding (IEA)
GO process: lipid transport (IEA); steroid biosynthetic process (IEA)
Domains: MENTAL domain; START-like domain; START_lipid-bd_dom; Steroidogenic acute regulatory protein-like

This is stard3, StAR-related lipid transfer (START) domain containing 3 (Danio rerio).